Organism: Drosophila melanogaster

Components:
- Iswi (Chromatin-remodeling complex ATPase chain Iswi, UniProt Q24368)
- Acf (UniProt Q9V9T4)

Evidence: biological system reconstruction evidence based on inference from background scientific knowledge used in manual assertion (ECO:0005547)
References: PMID 16821138, PMID 19355820, PMID 10385622

Complex: ACF chromatin remodeling complex
Complex Portal accession: CPX-2829
Also called: Acf1-ISWI complex; ATP-dependent chromatin-assembly factor complex; ATP-utilizing chromatin assembly and remodeling factor complex

An ATP-dependent chromatin remodeling complex, that regulates the even spacing of nucleosomes along the chromatin thus promoting chromatin assembly and the repression of transcription.

Gene Ontology: ACF complex (GO:0016590); ATP-dependent chromatin remodeler activity (GO:0140658); nucleus (GO:0005634); regulation of transcription, DNA-templated (GO:0006355)